lipoteichoic acid
Sus scrofa, Comparative Toxicogenomics Database, MeSH C009900

Lipoteichoic acid results in increased expression of mRNA:
- IFNG, IL10, IL12A, IL13, TLR4 (PMID 15998543)
